Organism: Homo sapiens

Regulation collected from pathway and interaction resources:
1. PRKCA (Protein kinase C alpha type) activates [this gene product] [PhosphoSite, REACH, SIGNOR, Sparser, iPTMnet; PMID 26256210, 31751425, 32939232]
2. CDK1 (Cyclin-dependent kinase 1) activates [this gene product] [PhosphoSite, REACH, SIGNOR, Sparser, iPTMnet; PMID 29930204]
3. AR (Androgen receptor) regulates transcription of [this gene product] [HTRIdb; PMID 20610535]
4. PAX6 (Paired box protein Pax-6) induces transcription of [this gene product] [Pavlidis2021; PMID 29090051]
5. hsa-miR-466 targets the mRNA of [this gene product] [miRTarBase; PMID 34257650]
6. Phosphorylation at Ser1016 by CDK1 [PhosphoSite, REACH, SIGNOR, Sparser; PMID 29930204]
7. Phosphorylation at Ser1072 by PRKCA [PhosphoSite, REACH, SIGNOR, Sparser; PMID 31751425, 32939232, 26256210]
8. Binding partners, no direction known: CDC42 [HINT, SPIKE; PMID 25963737, 20936779]; PRPF40A [HPRD, SPIKE; PMID 15231748, 16713569]

Intercellular roles and location: intracellular

Target: FMNL2
Identifier: Q96PY5
Protein name: Formin-like protein 2